DAG1 (dystroglycan 1 (dystrophin-associated glycoprotein 1))
Signalling relations curated in SPIKE. Organism: Homo sapiens.

- Interacts with: LAMA2 [PMID 16709410]; LAMA4 [PMID 16709410]; LAMA5 [PMID 16709410]; DAG1 [PMID 11423118]; DAG1 [PMID 11423118]; NCK1 [PMID 17474147]; SRC [PMID 17474147]; FYN [PMID 17474147]; RPS27A [PMID 17719543]; UTRN [PMID 10767429]; PIK3R1 [PMID 17474147]